MNXR120694: reaction in the MetaNetX namespace

Reaction: (3R)-4-(2-aminophenyl)-3-hydroxy-2,4-dioxobutanoate + H(+) = 3-Hydroxykynurenic acid + H2O
Mass and charge balanced.
Compounds:
- (3R)-4-(2-aminophenyl)-3-hydroxy-2,4-dioxobutanoate (MNXM163964; metacycM:CPD-18544), C10H8NO5, charge -1, SMILES NC1=CC=CC=C1C(=O)[C@@H](O)C(=O)C(=O)[O-]
- H(+) (MNXM1; mnx:PROTON), H, charge 1, SMILES [H+]
- 3-Hydroxykynurenic acid (MNXM164240; chebi:166578), C10H7NO4, charge 0, SMILES O=C(O)C1=C(O)C(=O)C2=C(C=CC=C2)N1
- H2O (WATER; mnx:WATER), H2O, charge 0, SMILES [H]O[H]

The same reaction in each source database:
- MetaCyc RXN-17151: (3R)-4-(2-aminophenyl)-3-hydroxy-2,4-dioxobutanoate => 3-hydroxykynurenate + H2O
- ModelSEED rxn47586: (3R)-4-(2-aminophenyl)-3-hydroxy-2,4-dioxobutanoate = H2O + 3-hydroxykynurenate
